Curated chemical-gene interactions, Comparative Toxicogenomics Database
Organism: Homo sapiens

Effects on cell and tissue processes:
- the compound inhibits the reaction [FXN mutant form results in increased cell death], in Fibroblasts, Cells, Cultured (PMID 12923074)

Compound: MitoVit E (MeSH C478642)
